RIM11 (SGD:S000004747)
Organism: Saccharomyces cerevisiae S288C
Type: Gene Ontology causal activity model

Annotated activities:
- RIM11 acts in ascospore formation [mutant phenotype: PMID 10679022]
- RIM11 acts occurs in nucleus [direct assay: PMID 38886580]
- RIM11 has protein kinase activity [high throughput direct assay: PMID 16319894]
- RIM11 has protein serine/threonine kinase activity; input UME6 [direct assay: PMID 9372955]
- RIM11 has protein serine/threonine kinase activity; input IME1 [direct assay: PMID 7969131]
Other statements:
- RIM11 (located in cytoplasm) [high throughput direct assay: PMID 14562095]